Pathway figure: Intestinal microbiota of layer hens and its association with egg quality and safety
Paper: Intestinal microbiota of layer hens and its association with egg quality and safety. Dong Dai, et al. Poult Sci. 2022 Sep;101(9):102008. PMC9289868, F2

Caption: Effects of the intestinal microbiota of layers on egg quality and safety. Suggested mechanisms of microbial action are as follows: ① Intestinal bacteria can spread to the oviduct through the cloaca leading to egg contaminations, and accelerating the formation of egg translucency through bacterial penetration. In addition, oviducal bacteria biosynthesize pigments affecting the eggshell color. Moreover, oviducal pathogenic bacteria activate the TLR4/NF-κB signaling pathway inducing the synthesis of IL-1β and IL-6, which affects the eggshell ultrastructure by inhibiting the protein expression of a calcium-binding protein and Ca2+ transport. ② Short-chain fatty acids (SCFAs) produced by intestinal microbiota reduce the luminal pH and enhances calcium solubility, utilization, and deposition to improve eggshell thickness. ③ SCFAs bind to G protein-coupled receptor 43 (GPR43) to activate Wnt signaling in the bone marrow stromal cells to improve the Ca2+ homeostasis of bone metabolism and eggshell quality. ④ Trimethylamine (TMA) produced by intestinal microbiota is deposited in egg yolks, resulting in an unpleasant fishy odor. ⑤ Intestinal probiotics can activate the Nrf2 signaling pathway in the liver to regulate the antioxidant status and metabolic functions, which may improve albumen quality. ⑥ Bile acids (BA) produced by intestinal microbiota modulate lipid metabolism and intestinal absorption to improve the egg yolk color. ⑦ SCFAs, BA, and indole derivatives can directly interact with intrinsic enteric neurons and gut-innervating vagal and spinal afferents to regulate the secretion of estradiol, which regulates the secretion of proteins in the oviducal magnum and finally completes the regulation of albumen quality.
